AMP biosynthesis via salvage pathway in Nitratiruptor sp. (strain SB155-2)

Class: Purine metabolism

Sub-pathway: AMP from ADP
Step 1 of 1: Adenylate kinase, gene adk (NIS_0769), UniProt A6Q322, EC 2.7.4.3
  AMP + ATP = 2 ADP [RHEA:12973]
  Location: Cytoplasm
  Function: Catalyzes the reversible transfer of the terminal phosphate group between ATP and AMP. Plays an important role in cellular energy homeostasis and in adenine nucleotide metabolism.
  Evidence for the pathway: by sequence model

Sub-pathway: AMP from adenine
Step 1 of 1: Adenine phosphoribosyltransferase, gene apt (NIS_0707), UniProt A6Q2W2, EC 2.4.2.7
  AMP + diphosphate = 5-phospho-alpha-D-ribose 1-diphosphate + adenine [RHEA:16609]
  Location: Cytoplasm
  Evidence for the pathway: by sequence model
